Flavonoids
organism not stated, Comparative Toxicogenomics Database, MeSH D005419

Flavonoids results in decreased activity of protein:
- ABCG2 (PMID 17093006)
- CEL (PMID 23643881)

Flavonoids results in increased expression of:
- BCL2 (PMID 23994555)

Interactions in context:
- Flavonoids inhibits the reaction [SLC22A8 protein results in increased uptake of steviol metabolite] (PMID 26525112)

Effects on cell and tissue processes:
- Flavonoids results in decreased membrane lipid catabolic process (PMID 9050216)
